A drug

[Properties]
* Component: Elvitegravir, Cobicistat, Emtricitabine, (Tenofovir alafenamide fumarate | Tenofovir alafenamide)

[Efficacy]
* Antiviral

[Diseases]
* HIV-1 infection

[Targets]
* HIV-1 reverse transcriptase
* HIV-1 integrase

[Pathways of the targets]
* Viral genome structure (ko03230)
* Viral replication (ko03240)
* Viral life cycle - HIV-1 (ko03250)

[Metabolism]
* Enzyme: CYP3A, CYP2D6, CTSA
* Transporter: ABCB1, SLC22A2

[Interactions]
* CYP inhibition: CYP3A, CYP2D6
* Transporter inhibition: ABCB1

[Class]
* Antiviral
* DG03107  Anti-HIV agent
* Metabolizing enzyme substrate
* DG01644  CYP2D6 substrate
* DG01633  CYP3A/CYP3A4 substrate
* Metabolizing enzyme inhibitor
* DG01645  CYP2D6 inhibitor
* DG02852  CYP3A/CYP3A4 inhibitor
* Transporter substrate
* DG01665  ABCB1 substrate
* DG02854  SLC22A2 substrate
* DG03001  CTSA substrate
* Transporter inhibitor
* DG01622  ABCB1 inhibitor

This drug is Elvitegravir, cobicistat, emtricitabine and tenofovir alafenamide.
KEGG drug D10755
Also called: Genvoya (TN)

[Classification]
* Anatomical Therapeutic Chemical (ATC) classification > J ANTIINFECTIVES FOR SYSTEMIC USE > J05 ANTIVIRALS FOR SYSTEMIC USE > J05A DIRECT ACTING ANTIVIRALS > J05AR Antivirals for treatment of HIV infections, combinations > J05AR18 Emtricitabine, tenofovir alafenamide, elvitegravir and cobicistat
* USP drug classification > Antivirals > Anti-HIV Combinations > Cobicistat/ Elvitegravir/ Emtricitabine/ Tenofovir Alafenamide
* Therapeutic category of drugs in Japan > 6  Agents against pathologic organisms and parasites > 62  Chemotherapeutics > 625  Antivirals > 6250  Antivirals
* Drug groups > Antiviral > DG03107  Anti-HIV agent
* Drug groups > Metabolizing enzyme substrate > DG01644  CYP2D6 substrate
* Drug groups > Metabolizing enzyme substrate > DG01633  CYP3A/CYP3A4 substrate
* Drug groups > Metabolizing enzyme inhibitor > DG01645  CYP2D6 inhibitor
* Drug groups > Metabolizing enzyme inhibitor > DG02852  CYP3A/CYP3A4 inhibitor
* Drug groups > Transporter substrate > DG01665  ABCB1 substrate
* Drug groups > Transporter substrate > DG02854  SLC22A2 substrate
* Drug groups > Transporter substrate > DG03001  CTSA substrate
* Drug groups > Transporter inhibitor > DG01622  ABCB1 inhibitor
* Drug classes > Antiviral > DG03107  Anti-HIV agent
* Antimicrobials > Antivirals > Genome replication inhibitor > HIV integrase inhibitor
* New drug approvals in the USA [br08319.html] > New molecular entities and new therapeutic biological products
* New drug approvals in Europe [br08329.html] > European public assessment reports (EPAR) authorised medicine
* New drug approvals in Japan [br08318.html] > Drugs with new active ingredients
* New drug approvals in the USA, Europe and Japan [br08328.html] > Approval dates by FDA, EMA and PMDA
* Drug metabolizing enzymes and transporters [br08309.html] > Drug metabolizing enzymes
* Drug metabolizing enzymes and transporters [br08309.html] > Drug transporters

[Comment]
* Elvitegravir is metabolized by CYP3A.
* Cobicistat is metabolized by CYP3A and CYP2D6 and inhibits CYP3A and CYP2D6. It is also a substrate of OCT2 and inhibits P-gp.
* Tenofovir alafenamide is a substrate of cathepsin A, CYP3A and P-gp.
* Therapeutic category: 6250
* ATC code: J05AR18
* Product: D10755<JP/US>

[Cross-references]
* PubChem: 273220351
